EC 1.3.1.9, enoyl-[acyl-carrier-protein] reductase (NADH) (SABIO-RK enzyme)
Other names: acyl-[acyl-carrier protein]:NAD+ oxidoreductase; enoyl-[acyl carrier protein] reductase; enoyl-ACP reductase; NADH-enoyl acyl carrier protein reductase; NADH-specific enoyl-ACP reductase; enoyl-[acyl-carrier-protein] reductase (NADH); acyl-[acyl-carrier-protein]:NAD+ oxidoreductase
Class: Oxidoreductases > Acting on the CH-CH group of donors > With NAD(+) or NADP(+) as acceptor

Reactions measured:
- NAD+ + Butanoyl-CoA <-> NADH + H+ + Crotonoyl-CoA
- NAD+ + Acyl-[acyl-carrier protein] <-> NADH + H+ + trans-2,3-Dehydroacyl-[acyl-carrier protein]
- NAD+ + Butyryl-[acp] <-> NADH + H+ + But-2-enoyl-[acyl-carrier protein]
- NAD+ + Dodecanoyl-[acyl-carrier protein] <-> NADH + H+ + trans-Dodec-2-enoyl-[acp]
- NAD+ + Hexanoyl-[acp] <-> NADH + H+ + trans-Hex-2-enoyl-[acp]
- NAD+ + Octanoyl-[acp] <-> NADH + H+ + trans-Oct-2-enoyl-[acp]
- NAD+ + Decanoyl-[acp] <-> NADH + H+ + trans-Dec-2-enoyl-[acp]
- NAD+ + Tetradecanoyl-[acp] <-> NADH + H+ + trans-Tetradec-2-enoyl-[acp]
- NAD+ + Hexadecanoyl-[acp] <-> NADH + H+ + trans-Hexadec-2-enoyl-[acp]
- NADH + H+ + 2-trans-Dodecenoyl-CoA <-> NAD+ + Lauroyl-CoA
- NADH + H+ + trans-2-Octenoyl-N-acetylcysteamine <-> NAD+ + Octanoyl-N-acetylcysteamine
- NADH + H+ + Crotonyl-N-acetylcysteamine <-> NAD+ + Butanoyl-N-acetylcysteamine
- NADH + H+ + S-((2E)-Oct-2-enoyl)-N-acetylcysteamine <-> NAD+ + S-Octanoyl-N-acetylcysteamine
- NAD+ + 2-(Toluene-4-sulfonyl)-2H-benzo[d][1,2,3]diazaborinin-1-ol + EnvM <-> Enzyme-Ligand-Inhibitor complex
- NADP+ + Butyryl-[acp] <-> H+ + NADPH + But-2-enoyl-[acyl-carrier protein]